UXS1
Organism: Homo sapiens
Protein name: UDP-glucuronic acid decarboxylase 1

Ligands in cell-cell communication lists:
1. CEACAM6 (Cell adhesion molecule CEACAM6): listed by NicheNet v2